GALNT10
Organism: Homo sapiens
Identifier: Q86SR1
Protein name: Polypeptide N-acetylgalactosaminyltransferase 10

Regulation collected from pathway and interaction resources:
1. AR (Androgen receptor) regulates transcription of GALNT10 [HTRIdb; PMID 20610535]
2. FOXA1 (Hepatocyte nuclear factor 3-alpha) regulates transcription of GALNT10 [HOCOMOCO, JASPAR, PAZAR, DoRothEA confidence C; PMID 21572391]
3. GATA3 (Trans-acting T-cell-specific transcription factor GATA-3) induces transcription of GALNT10 [DoRothEA-A, HTRI, HTRIdb, PAZAR, ReMap, DoRothEA confidence A; PMID 19559773]
4. hsa-miR-122a;hsa-miR-122 targets the mRNA of GALNT10 [miRTarBase, ncRDeathDB; PMID 19296470, 25422324]
5. hsa-miR-122* targets the mRNA of GALNT10 [ncRDeathDB; PMID 25422324]

Intercellular roles and location: intracellular, transmembrane